L-arginine biosynthesis in Geobacillus sp. (strain WCH70)

Class: Amino-acid biosynthesis

Regulator: Arginine repressor, gene argR (GWCH70_2317), UniProt C5D465
  Location: Cytoplasm
  Function: Regulates arginine biosynthesis genes.

Sub-pathway: L-arginine from L-ornithine and carbamoyl phosphate
Step 2 of 3: Argininosuccinate synthase, gene argG (GWCH70_2703), UniProt C5D679, EC 6.3.4.5
  L-citrulline + L-aspartate + ATP = 2-(N(omega)-L-arginino)succinate + AMP + diphosphate + H(+) [RHEA:10932]
  Location: Cytoplasm
  Evidence for the pathway: by sequence model
Step 3 of 3: Argininosuccinate lyase, gene argH (GWCH70_2702), UniProt C5D678, EC 4.3.2.1
  2-(N(omega)-L-arginino)succinate = fumarate + L-arginine [RHEA:24020]
  Location: Cytoplasm
  Evidence for the pathway: by sequence model

Sub-pathway: N(2)-acetyl-L-ornithine from L-glutamate
Step 2 of 4: Acetylglutamate kinase, gene argB (GWCH70_0738), UniProt C5D766, EC 2.7.2.8
  N-acetyl-L-glutamate + ATP = N-acetyl-L-glutamyl 5-phosphate + ADP [RHEA:14629]
  Location: Cytoplasm
  Function: Catalyzes the ATP-dependent phosphorylation of N-acetyl-L-glutamate.
  Evidence for the pathway: by sequence model
Step 3 of 4: N-acetyl-gamma-glutamyl-phosphate reductase, gene argC (GWCH70_0736), UniProt C5D764, EC 1.2.1.38
  N-acetyl-L-glutamate 5-semialdehyde + phosphate + NADP(+) = N-acetyl-L-glutamyl 5-phosphate + NADPH + H(+) [RHEA:21588]
  Location: Cytoplasm
  Function: Catalyzes the NADPH-dependent reduction of N-acetyl-5-glutamyl phosphate to yield N-acetyl-L-glutamate 5-semialdehyde.
  Evidence for the pathway: by sequence model
